EC 1.7.3.2: acetylindoxyl oxidase (BRENDA)
Synonyms: oxidase, acetylindoxyl
KEGG pathways: Tryptophan metabolism

Protein:
- Zea mays [Beevers 1954]

Natural substrates and products:
- N-acetylindoxyl + O2 -> N-acetylisatin + ?; Zea mays [Beevers 1954]

Inhibitors (-):
- 1-naphthol; Zea mays [Beevers 1954]
- 2-naphthol; Zea mays [Beevers 1954]
- 8-hydroxyquinoline; Zea mays [Beevers 1954]
- caffeic acid; Zea mays [Beevers 1954]
- catechol; Zea mays [Beevers 1954]
- cyanide; Zea mays [Beevers 1954]
- cysteine; Zea mays [Beevers 1954]
- Diethyl dithiocarbamate; Zea mays [Beevers 1954]
- dihydroxyphenylalanine; Zea mays [Beevers 1954]
- Dioxindole (slight); Zea mays [Beevers 1954]
- glutathione; Zea mays [Beevers 1954]
- indole (slight); Zea mays [Beevers 1954]
- Indole-3-aldehyde (slight); Zea mays [Beevers 1954]
- m-chlorophenol; Zea mays [Beevers 1954]
- m-cresol; Zea mays [Beevers 1954]
- o-aminophenol; Zea mays [Beevers 1954]
- potassium ethyl xanthate; Zea mays [Beevers 1954]
- potassium indoxyl sulfate (slight); Zea mays [Beevers 1954]
- Thiourea; Zea mays [Beevers 1954]

Source tissue:
- shoot; Zea mays [Beevers 1954]

pH optimum:
- 9; Zea mays [Beevers 1954]

pH range:
- 7.5-9 (increase of activity from pH 7.0 to 9.0); Zea mays [Beevers 1954]

Thermal stability:
- 100 °C (15 min, crude preparation, stable); Zea mays [Beevers 1954]

References:
[Beevers 1954] Beevers, H.; French, R.C. Oxidation of N-acetylindoxyl by an enzyme from plants (1954), Arch. Biochem. Biophys., 50, 427-439.